Organism: Bdellovibrio bacteriovorus (strain ATCC 15356 / DSM 50701 / NCIMB 9529 / HD100)

Sub-pathway: D-glyceraldehyde 3-phosphate and acetaldehyde from 2-deoxy-alpha-D-ribose 1-phosphate
Step 2 of 2: Deoxyribose-phosphate aldolase, gene deoC (Bd3854), UniProt Q6MGR8, EC 4.1.2.4
  2-deoxy-D-ribose 5-phosphate = D-glyceraldehyde 3-phosphate + acetaldehyde [RHEA:12821]
  Location: Cytoplasm
  Evidence for the pathway: by sequence model

Pathway: 2-deoxy-D-ribose 1-phosphate degradation (carbohydrate degradation) in Bdellovibrio bacteriovorus (strain ATCC 15356 / DSM 50701 / NCIMB 9529 / HD100).
